UNG: pathway-derived functional interactions
Reactome functional interaction network. Organism: Homo sapiens.

- UNG acts on [catalysis] H2AX, H3-3A, H4C1.
- UNG is acted on by [expression control] NFYB.
- UNG is functionally linked, without direction, to [shared input] APEX1.